A lipid-related gene of Mus musculus (LIPID MAPS Proteome Database).

EC Number: 2.3.1.225
Catalytic Activity: Palmitoyl-CoA + [protein]-L-cysteine = [protein]-S-palmitoyl-L-cysteine + CoA.
Function: Has palmitoyltransferase activity towards HRAS and LCK. {ECO:0000269 PubMed:15603741}.
Similarity: Belongs to the DHHC palmitoyltransferase family. ERF2/ZDHHC9 subfamily. {ECO:0000305}.
Similarity: Contains 1 DHHC-type zinc finger. {ECO:0000255 PROSITE-ProRule:PRU00067}.
Subcellular Location: Membrane {ECO:0000305}; Multi-pass membrane protein {ECO:0000305}.
Tissue Specificity: Ubiquitously expressed. {ECO:0000269 PubMed:15603741}.
GO function: palmitoyltransferase activity (IDA); protein-cysteine S-palmitoyltransferase activity (IEA); zinc ion binding (IEA)
GO process: cellular protein localization (IDA); protein palmitoylation (IEA)
GO component: Golgi apparatus (IEA); integral component of membrane (IEA)
Domains: Zinc finger, DHHC-type, palmitoyltransferase

This is Zdhhc18, zinc finger, DHHC domain containing 18 (Mus musculus).